CDC60 (SGD:S000006081)
GO-CAM causal activity model. Organism: Saccharomyces cerevisiae S288C.

Annotated activities:
- CDC60 has leucine-tRNA ligase activity [direct assay: PMID 9742237]
- CDC60 acts in regulation of TORC1 signaling [mutant phenotype, physical interaction: PMID 22424774]
Other statements:
- CDC60 (located in cytoplasm) [direct assay: PMID 9742237]